PKA
Oryctolagus cuniculus, iPTMnet

Note: the organism is that of the substrates

Substrates (phosphorylation sites) (15):
- PFKM (phosphofructokinase, muscle): S775 (UniProt); PMID 2539199
- CACNA1C (calcium voltage-gated channel subunit alpha1 C): S1928 (UniProt); PMID 8756695
- GYS1 (glycogen synthase 1): S8 (UniProt); PMID 2842154
- EIF2S2 (eukaryotic translation initiation factor 2 subunit beta): S218 (UniProt); PMID 8024572
- PHKB (phosphorylase kinase regulatory subunit beta): S27 (UniProt); S701 (UniProt); PMID 2108025
- PHKA1 (phosphorylase kinase regulatory subunit alpha 1): S1018 (UniProt); PMID 164350
- PPP1R3A (protein phosphatase 1 regulatory subunit 3A): S48 (UniProt); S67 (UniProt); PMID 2123524, 2542090
- TNNI3 (troponin I3, cardiac type): S22 (UniProt); S23 (UniProt); PMID 2226863
- PPP1R1A (protein phosphatase 1 regulatory inhibitor subunit 1A): T35 (UniProt); PMID 6290217
- RYR2 (ryanodine receptor 2): S2809 (UniProt); PMID 1645727
- PFKP (phosphofructokinase, platelet): S12 (UniProt); PMID 2539199
- CACNA1S (calcium voltage-gated channel subunit alpha1 S): S1575 (UniProt); S1617 (UniProt); S687 (UniProt); PMID 20937870, 2844809
- RYR1 (ryanodine receptor 1): S2843 (UniProt); PMID 8380342
- TNNI2 (troponin I2, fast skeletal type): S118 (UniProt); PMID 4369265
- GYG1 (glycogenin 1): S44 (UniProt); PMID 3151442
